# TRMT11
Organism: Homo sapiens
Identifier: Q7Z4G4
Protein name: tRNA (guanine(10)-N(2))-methyltransferase TRMT11

Regulation collected from pathway and interaction resources:
1. AR (Androgen receptor) regulates transcription of TRMT11 [HTRIdb; PMID 20610535]
2. Binding partners, no direction known: TRMT112 [HINT, IntAct; PMID 33961781, 34948388]

Intercellular roles and location: intracellular